Reaction: bromoacetate + H(+) + glutathione = 2-S-Glutathionyl acetate + bromide
Mass and charge balanced.
Compounds:
- bromoacetate (MNXM10833; chebi:192408), C2H2BrO2, charge -1, SMILES O=C([O-])CBr
- H(+) (MNXM1; mnx:PROTON), H, charge 1, SMILES [H+]
- glutathione (MNXM490899; chebi:57925), C10H16N3O6S, charge -1, SMILES [NH3+][C@@H](CCC(=O)N[C@@H](CS)C(=O)NCC(=O)[O-])C(=O)[O-]
- 2-S-Glutathionyl acetate (MNXM5771; chebi:34302), C12H19N3O8S, charge 0, SMILES N[C@@H](CCC(=O)N[C@@H](CSCC(=O)O)C(=O)NCC(=O)O)C(=O)O
- bromide (MNXM740736; chebi:15858), Br, charge -1, SMILES [Br-]

The same reaction in each source database:
- MetaCyc: bromoacetate + glutathione => H+ + S-(acet-2-yl)-glutathione + bromide
- SABIO-RK: Reduced glutathione + Bromoacetate = Br- + 2-S-Glutathionyl acetate
- ModelSEED: GSH + bromoacetate = H+ + HBr + 2-S-Glutathionyl acetate

Names: RXN0-6549.c; glutathione transferase
EC numbers: 2.5.1.18 (glutathione transferase)
Source identifiers: MetaCyc RXN0-6549, SABIO-RK 14987, ModelSEED rxn26429
MetaNetX MNXR123316
